M_trehalose_methoxy_mycolate__1_cyclopropanated_ring (cpd16254) in ModelSEED biochemistry

formula C896H185O18P, charge -3, mass 11256.0

Synonyms: M_trehalose_methoxy_mycolate_1_cyclopropanated_ring

Formed in:
- M_trehalose_methoxy_mycolate_phosphate_1_cyclopropanated_ring <=> Phosphate + M_trehalose_methoxy_mycolate__1_cyclopropanated_ring (rxn11371)
Consumed in:
- M_trehalose_mycolate___2_cyclopropanated_rings + M_trehalose_methoxy_mycolate__1_cyclopropanated_ring <=> TRHL + trehalose dimycolate (alpha mycolate+methoxymycolate) (rxn11375)